Pathway: GMP biosynthesis via salvage pathway
Organism: Plasmodium falciparum (isolate FCR-3 / Gambia)

Class: Purine metabolism

Sub-pathway: GMP from guanine
Step 1 of 1: Hypoxanthine-guanine-xanthine phosphoribosyltransferase, gene LACZ, UniProt P20035, EC 2.4.2.22, 2.4.2.8
  hypoxanthine + 5-phospho-alpha-D-ribose 1-diphosphate => IMP + diphosphate [RHEA:17973]
  guanine + 5-phospho-alpha-D-ribose 1-diphosphate => GMP + diphosphate [RHEA:25424]
  xanthine + 5-phospho-alpha-D-ribose 1-diphosphate => XMP + diphosphate [RHEA:10800]
  Cofactors: Mg(2+)
  Location: Cytoplasm
  Function: Catalyzes the transfer of a ribosyl phosphate group from 5-phosphoribose 1-diphosphate to the N(9) of hypoxanthine, guanine or xanthine, leading to IMP, GMP and XMP, respectively. Plays a central role in the generation of purine nucleotides through the purine salvage pathway.
